# PIAS4
Organism: Homo sapiens

Complexes listed under this subunit:
1. JAK/STAT pathway: JAK2, USH2A, PIAS1, PIAS2, PTPN2, PTPN1, JAK1, TYK2, IL6ST, STAT3, BCL6, STAT1, STAT6, STAT5A, LIFR, INSL3, STAT5B, ZNF75D, JAK3, STAT2, STAT4, ZNF174, PIAS4, ZNF75A, OSMR, ZSCAN16, PIAS3 [Compleat]